A KEGG ortholog group

[Pathways]
* Two-component system (map02020)

[Functional classification]
* KEGG Orthology (KO) > Brite Hierarchies > Protein families: metabolism > Protein kinases
* KEGG Orthology (KO) > Brite Hierarchies > Protein families: signaling and cellular processes > Two-component system
* Enzymes > 2. Transferases > 2.7  Transferring phosphorus-containing groups > 2.7.13  Protein-histidine kinases > 2.7.13.3  histidine kinase
* Protein kinases > Histidine kinases > NarL family
* Two-component system > NarL family > DevS-DevR (redox response)

Name of this ortholog: two-component system, NarL family, sensor histidine kinase DevS
KEGG ortholog K07682
Symbol: devS
EC: 2.7.13.3

[Genes in model organisms]
* Mycobacterium tuberculosis H37Rv: devS

[Cross-references]
* COG: COG4585
* GO: 0000155

[References]
* Dasgupta N et al. Characterization of a two-component system, devR-devS, of Mycobacterium tuberculosis. Tuber Lung Dis 80:141-59 (2000) PMID:10970762 [M.tuberculosis]
